Text mining of the figure suggests these Homo sapiens genes: DHDDS, HMGCR, MVK, MVD, GGPS1, FDPS

Caption: Schematic illustration of MVA biosynthetic pathways in MD33. Abbreviations, as quoted in the figure, are as follows. MVD, diphosphomevalonate decarboxylase; IDI, isopentenyl-diphosphate Delta-isomerase. Expression changes of the genes associated with MVA pathway in the MeJA treatment group and Control. Red indicates up-regulated genes and green indicates down-regulated genes.
Paper: Transcriptome Analysis of Dendrobine Biosynthesis in Trichoderma longibrachiatum MD33. Qi Jia, et al. Front Microbiol. 2022;13:890733. PMC9376458, F5
Pathway figure: Transcriptome Analysis of Dendrobine Biosynthesis in Trichoderma longibrachiatum MD33
